MNXR103808: RE3152

Reaction: (7Z,10Z,13Z,16Z)-(S)3-hydroxydocosatetraenoyl-CoA(4-) (MNXM173447) + NADP(+) (MNXM5) = H(+) (MNXM1) + (7Z,10Z,13Z,16Z)-3-oxodocosatetraenoyl-CoA (MNXM31378) + NADPH (MNXM738702)
Mass and charge balanced.
Compounds:
- (7Z,10Z,13Z,16Z)-(S)3-hydroxydocosatetraenoyl-CoA(4-) (MNXM173447; chebi:74091), C43H66N7O18P3S, charge -4, SMILES CCCCC/C=C\C/C=C\C/C=C\C/C=C\CCC[C@H](O)CC(=O)SCCNC(=O)CCNC(=O)[C@H](O)C(C)(C)COP(=O)([O-])OP(=O)([O-])OC[C@H]1O[C@@H](N2C=NC3=C2N=CN=C3N)[C@H](O)[C@@H]1OP(=O)([O-])[O-]
- NADP(+) (MNXM5; chebi:58349), C21H25N7O17P3, charge -3, SMILES NC(=O)C1=CC=C[N+]([C@@H]2O[C@H](COP(=O)([O-])OP(=O)([O-])OC[C@H]3O[C@@H](N4C=NC5=C4N=CN=C5N)[C@H](OP(=O)([O-])[O-])[C@@H]3O)[C@@H](O)[C@H]2O)=C1
- H(+) (MNXM1; mnx:PROTON), H, charge 1, SMILES [H+]
- (7Z,10Z,13Z,16Z)-3-oxodocosatetraenoyl-CoA (MNXM31378; chebi:73852), C43H64N7O18P3S, charge -4, SMILES CCCCC/C=C\C/C=C\C/C=C\C/C=C\CCCC(=O)CC(=O)SCCNC(=O)CCNC(=O)[C@H](O)C(C)(C)COP(=O)([O-])OP(=O)([O-])OC[C@H]1O[C@@H](N2C=NC3=C2N=CN=C3N)[C@H](O)[C@@H]1OP(=O)([O-])[O-]
- NADPH (MNXM738702; chebi:57783), C21H26N7O17P3, charge -4, SMILES NC(=O)C1=CN([C@@H]2O[C@H](COP(=O)([O-])OP(=O)([O-])OC[C@H]3O[C@@H](N4C=NC5=C4N=CN=C5N)[C@H](OP(=O)([O-])[O-])[C@@H]3O)[C@@H](O)[C@H]2O)C=CC1

The same reaction in each source database:
- BiGG RE3152C (RE3152): Nicotinamide adenine dinucleotide phosphate + 3(S)-hydroxy-docosa-7,10,13,16-all-cis-tetraenoyl-CoA = H+ + Nicotinamide adenine dinucleotide phosphate - reduced + 3-oxo-docosa-7,10,13,16-all-cis-tetraenoyl-CoA
- VMH RE3152C: h + Nicotinamide adenine dinucleotide phosphate - reduced + 3-oxo-docosa-7,10,13,16-all-cis-tetraenoyl-CoA => Nicotinamide adenine dinucleotide phosphate + 3(S)-hydroxy-docosa-7,10,13,16-all-cis-tetraenoyl-CoA
- VMH RE3152R: h + Nicotinamide adenine dinucleotide phosphate - reduced + 3-oxo-docosa-7,10,13,16-all-cis-tetraenoyl-CoA => Nicotinamide adenine dinucleotide phosphate + 3(S)-hydroxy-docosa-7,10,13,16-all-cis-tetraenoyl-CoA
